Thiamine diphosphate biosynthesis in Bordetella bronchiseptica (strain ATCC BAA-588 / NCTC 13252 / RB50) (Alcaligenes bronchisepticus)

Class: Cofactor biosynthesis

Member: Phosphomethylpyrimidine synthase, gene thiC (BB0304), UniProt Q7WQM6, EC 4.1.99.17
  5-amino-1-(5-phospho-beta-D-ribosyl)imidazole + S-adenosyl-L-methionine = 4-amino-2-methyl-5-(phosphooxymethyl)pyrimidine + CO + 5'-deoxyadenosine + formate + L-methionine + 3 H(+) [RHEA:24840]
  Cofactors: [4Fe-4S] cluster
  Evidence for the pathway: by sequence model
Member: Thiazole synthase, gene thiG (BB4459), UniProt Q7WF21, EC 2.8.1.10
  [ThiS sulfur-carrier protein]-C-terminal-Gly-aminoethanethioate + 2-iminoacetate + 1-deoxy-D-xylulose 5-phosphate = [ThiS sulfur-carrier protein]-C-terminal Gly-Gly + 2-[(2R,5Z)-2-carboxy-4-methylthiazol-5(2H)-ylidene]ethyl phosphate + 2 H2O + H(+) [RHEA:26297]
  Location: Cytoplasm
  Function: Catalyzes the rearrangement of 1-deoxy-D-xylulose 5-phosphate (DXP) to produce the thiazole phosphate moiety of thiamine. Sulfur is provided by the thiocarboxylate moiety of the carrier protein ThiS. In vitro, sulfur can be provided by H(2)S.
  Evidence for the pathway: by sequence model

Sub-pathway: thiamine phosphate from 4-amino-2-methyl-5-diphosphomethylpyrimidine and 4-methyl-5-(2-phosphoethyl)-thiazole
Step 1 of 1: Thiamine-phosphate synthase, gene thiE (BB4408), UniProt Q7WF72, EC 2.5.1.3
  2-[(2R,5Z)-2-carboxy-4-methylthiazol-5(2H)-ylidene]ethyl phosphate + 4-amino-2-methyl-5-(diphosphooxymethyl)pyrimidine + 2 H(+) = thiamine phosphate + CO2 + diphosphate [RHEA:47844]
  2-(2-carboxy-4-methylthiazol-5-yl)ethyl phosphate + 4-amino-2-methyl-5-(diphosphooxymethyl)pyrimidine + 2 H(+) = thiamine phosphate + CO2 + diphosphate [RHEA:47848]
  4-methyl-5-(2-phosphooxyethyl)-thiazole + 4-amino-2-methyl-5-(diphosphooxymethyl)pyrimidine + H(+) = thiamine phosphate + diphosphate [RHEA:22328]
  Cofactors: Mg(2+)
  Function: Condenses 4-methyl-5-(beta-hydroxyethyl)thiazole monophosphate (THZ-P) and 2-methyl-4-amino-5-hydroxymethyl pyrimidine pyrophosphate (HMP-PP) to form thiamine monophosphate (TMP).
  Evidence for the pathway: by sequence model
